MNXR99685: Alpha-fucosidase, cytosol

Reaction: Keratan sulfate I (MNXM1104651) + H2O (WATER) = alpha-L-fucose (MNXM1364298) + Keratan sulfate I, degradation product 1 (MNXM8784)
Not balanced or not checked.
Compounds:
- Keratan sulfate I (MNXM1104651; biggM:ksi), C28H48N2O32S4, charge 0, SMILES CC(O)=N[C@H]1[C@H](O[C@@H]2[C@@H](O)[C@H](O)O[C@H](COS(=O)(=O)O)[C@@H]2O)O[C@H](COS(=O)(=O)O)[C@@H](O[C@@H]2O[C@H](COS(=O)(=O)O)[C@H](O)[C@H](O[C@@H]3O[C@H](COS(=O)(=O)O)C[C@H](O)[C@H]3N=C(C)O)[C@H]2O)[C@@H]1O
- H2O (WATER; mnx:WATER), H2O, charge 0, SMILES [H]O[H]
- alpha-L-fucose (MNXM1364298; chebi:42548), C6H12O5, charge 0, SMILES C[C@@H]1O[C@@H](O)[C@@H](O)[C@H](O)[C@@H]1O
- Keratan sulfate I, degradation product 1 (MNXM8784; biggM:ksi_deg1)

The same reaction in each source database:
- BiGG FUCASE2 (Alpha-fucosidase, cytosol): L-Fucose + Keratan sulfate I, degradation product 1 = H2O H2O + Keratan sulfate I
- BiGG FUCASE2e (Alpha-fucosidase, extracellular): L-Fucose + Keratan sulfate I, degradation product 1 = H2O H2O + Keratan sulfate I
- BiGG FUCASE2ly (Alpha-fucosidase, lysosomal): L-Fucose + Keratan sulfate I, degradation product 1 = H2O H2O + Keratan sulfate I
